Reaction: H+ + NADPH + N,N-Dimethyl-4-nitrosoaniline <-> NADP+ + N,N-Dimethyl-1,4-phenylenediamine (SABIO-RK)

Sus scrofa: alcohol dehydrogenase (NADP+) (EC 1.1.1.2).
  - NADPH + H+ + N,N-Dimethyl-4-nitrosoaniline => N,N-Dimethyl-1,4-phenylenediamine + NADP+; rate law Michaelis-Menten; pH 7, 25 °C; concentration(NADPH) 0.0001 M, kcat 47 s^-1, Km(N,N-Dimethyl-4-nitrosoaniline) 0.00051 M, concentration(N,N-Dimethyl-4-nitrosoaniline) 0 to 0.002 M